Pathway figure: Effects of graded calorie restriction XVII: Multitissue metabolomics reveals synthesis of carnitine and NAD, and tRNA charging as key pathways
Paper: The effects of graded calorie restriction XVII: Multitissue metabolomics reveals synthesis of carnitine and NAD, and tRNA charging as key pathways. Libia Alejandra García-Flores, et al. Proc Natl Acad Sci U S A. 2021 Aug 3;118(31):e2101977118. PMC8346868, F5

Caption: NAD biosynthesis from 2-amino-3-carboxymuconate semialdehyde pathway together with some metabolites from the other four canonical pathways. The second pattern metabolites (except niacinamide of the fourth pattern) were colored based on the correlation coefficient. Brighter red means more up-regulation, and blue, more colorful, more down-regulation. Metabolites shown in triangle symbols were detected in individual tissue, except NADPH, caught in BAT and CER. One-way ANOVA P values are shown next to the symbol (P value with an asterisk indicates the BAT result), and red arrows means a positive increase in the CR groups compared to AL. White metabolites indicate those not identified. Abbreviations: AMP, adenosine monophosphate; ATP, adenosine triphosphate; CP, canonical pathways; CO2, carbon dioxide; H+, hydron; NAD, nicotinamide adenine dinucleotide; NAD+, nicotinamide adenine dinucleotide, oxidized form; NADH, nicotinamide adenine dinucleotide, its reduced form; NADP, nicotinamide adenine dinucleotide phosphate; and NADPH, reduced nicotinamide adenine dinucleotide phosphate.
